LAA1 (SGD:S000003743)
GO-CAM causal activity model. Organism: Saccharomyces cerevisiae S288C.

Annotated activities:
- LAA1 acts in intracellular protein localization [mutant phenotype: PMID 16687571]
- LAA1 acts in retrograde transport, endosome to Golgi [genetic interaction: PMID 16687571]
- LAA1 has no recorded molecular function [no data found: GO_REF:0000015]
Other statements:
- LAA1 (located in clathrin-coated vesicle) [high throughput direct assay: PMID 14562095]